Pathway: glycine biosynthesis
Organism: Legionella pneumophila (strain Lens)

Class: Amino-acid biosynthesis

Sub-pathway: glycine from L-serine
Step 1 of 1: Serine hydroxymethyltransferase, gene glyA (lpl0762), UniProt Q5WYH4, EC 2.1.2.1
  (6R)-5,10-methylene-5,6,7,8-tetrahydrofolate + glycine + H2O = (6S)-5,6,7,8-tetrahydrofolate + L-serine [RHEA:15481]
  Cofactors: pyridoxal 5'-phosphate
  Location: Cytoplasm
  Evidence for the pathway: by sequence model
